Reaction: sodium butyrate [side 1] = sodium butyrate [side 2]
Mass and charge balanced. Transport between compartments.
Compounds:
- sodium butyrate (MNXM161112; chebi:64103), C4H7NaO2, charge 0, SMILES CCCC(=O)[O-].[Na+]

The same reaction in each source database:
- ModelSEED: sodium butyrate [inside] = sodium butyrate [outside]

Names: TrnRxn_cpd30649

Source identifiers: ModelSEED rxn39221
MetaNetX MNXR182824
